# [enzyme]-S-sulfanyl-L-cysteine:adenylyl-[sulfur-carrier protein] sulfurtransferase
KEGG reaction R07461

## Equation
[Enzyme]-S-sulfanylcysteine + Adenylyl-[sulfur-carrier protein] + Reduced acceptor <=> AMP + Thiocarboxy-[sulfur-carrier protein] + [Enzyme]-cysteine + Acceptor

## Compounds
* AMP (C00020, C10H14N5O7P)
* Acceptor (C00028)
* Reduced acceptor (C00030)
* [Enzyme]-cysteine (C15811, C4H6N2O2SR2)
* [Enzyme]-S-sulfanylcysteine (C15812, C4H6N2O2S2R2)
* Adenylyl-[sulfur-carrier protein] (C15813, C14H19N7O9PR)
* Thiocarboxy-[sulfur-carrier protein] (C15814, C4H7N2O2SR)

## Pathways
* Thiamine metabolism (map00730)
* Metabolic pathways (map01100)
* Biosynthesis of cofactors (map01240)

## Modules
* Thiamine biosynthesis, prokaryotes, AIR (+ DXP/tyrosine) => TMP/TPP (M00127)
* Thiamine biosynthesis, prokaryotes, AIR (+ DXP/glycine) => TMP/TPP (M00895)

## Enzymes
* molybdopterin synthase sulfurtransferase (EC 2.8.1.11)
* tRNA uracil 4-sulfurtransferase (EC 2.8.1.4)

## Orthologs
* tRNA uracil 4-sulfurtransferase (thiI, K03151): E. coli thiI
* adenylyltransferase and sulfurtransferase (MOCS3, UBA4, K11996): human MOCS3; budding yeast UBA4; Arabidopsis CNX5
* molybdopterin synthase sulfurtransferase (ynjE, K21028): E. coli ynjE
* sulfur-carrier protein adenylyltransferase/sulfurtransferase (moeZR, moeBR, K21147)
